D-ribose degradation in Pseudomonas fluorescens (strain Pf0-1)

Class: Carbohydrate metabolism

Sub-pathway: D-ribose 5-phosphate from beta-D-ribopyranose
Step 1 of 2: D-ribose pyranase, gene rbsD (Pfl01_1924), UniProt Q3KEY9, EC 5.4.99.62
  beta-D-ribopyranose = beta-D-ribofuranose [RHEA:25432]
  Location: Cytoplasm
  Evidence for the pathway: by sequence model
